Purine metabolism in Clostridioides difficile 630
Subsystem of Larocque2014 - Metabolic reconstruction of Clostridium difficile pathogenic strain 630 (iMLTC806cdf) (BioModels MODEL1409240004), a genome-scale metabolic model of Clostridioides difficile 630. It holds 75 reactions.

1. ribonucleotide-reductase (ATP) (ID_263)
   ATP + FMNH2 -> H2O + FMN + dATP  (cytosol)

2. dATP:pyruvate 2-O-phosphotransferase (ID_632), EC 2.7.1.40
   pyruvate + dATP <-> phosphoenolpyruvate + dADP  (cytosol)

3. ATP:dADP phosphotransferase (ID_736), EC 2.7.4.6
   ATP + dADP -> ADP + dATP  (cytosol)

4. ribonucleoside-diphosphate reductase (ADP) (ID_728), EC 1.17.4.1
   ADP + reduced thioredoxin <-> H2O + oxidized thioredoxin + dADP  (cytosol)

5. GTP:pyruvate 2-O-phosphotransferase (ID_126), EC 2.7.1.40
   phosphoenolpyruvate + GDP -> pyruvate + GTP  (cytosol)

6. dGTP:pyruvate 2-O-phosphotransferase (ID_26), EC 2.7.1.40
   pyruvate + dGTP <-> phosphoenolpyruvate + dGDP  (cytosol)

7. ATP:dGDP phosphotransferase (ID_672), EC 2.7.4.6
   ATP + dGDP -> ADP + dGTP  (cytosol)

8. adenosine 5'-monophosphate phosphohydrolase (ID_80), EC 3.1.3.5
   H2O + AMP <-> phosphate + adenosine  (cytosol)

9. adenosine deaminase (ID_724), EC 3.5.4.4
   H2O + adenosine -> ammonia + inosine  (cytosol)

10. Inosine:phosphate alpha-D-ribosyltransferase (ID_159), EC 2.4.2.1
   phosphate + inosine -> hypoxanthine + alpha-D-ribose-1-phosphate  (cytosol)

11. deoxyinosine:phosphate alpha-D-ribosyltransferase (ID_226), EC 2.4.2.1
   phosphate + deoxyinosine <-> deoxyribose-1-phosphate + hypoxanthine  (cytosol)

12. deoxyguanosine:phosphate alpha-D-ribosyltransferase (ID_95), EC 2.4.2.1
   phosphate + deoxyguanosine <-> guanine + deoxyribose-1-phosphate  (cytosol)

13. deoxyribose-1-phosphate isomerase (ID_423)
   deoxyribose-1-phosphate <-> 2-deoxy-alpha-D-ribose 1-phosphate  (cytosol)

14. guanosine ribohydrolase (ID_83), EC 3.2.2.1
   H2O + guanosine <-> D-ribose + guanine  (cytosol)

15. GMP:diphosphate phosphoribosyltransferase (ID_392), EC 2.4.2.8
   5-phospho-alpha-D-ribose 1-diphosphate + guanine -> diphosphate + GMP  (cytosol)

16. guanosine 5'-monophosphate phosphahydrolase (ID_604), EC 3.1.3.5
   H2O + GMP -> phosphate + guanosine  (cytosol)

17. guanosine:phosphate alpha-D-ribosyltransferase (ID_684), EC 2.4.2.1
   phosphate + guanosine -> guanine + alpha-D-ribose-1-phosphate  (cytosol)

18. guanine deaminase (ID_183), EC 3.5.4.3
   H2O + guanine -> ammonia + xanthine  (cytosol)

19. xanthosine ribohydrolase (ID_706), EC 3.2.2.1
   H2O + xanthosine <-> D-ribose + xanthine  (cytosol)

20. XMP:diphosphate phosphoribosyltransferase (ID_275), EC 2.4.2.22
   5-phospho-alpha-D-ribose 1-diphosphate + xanthine -> diphosphate + XMP  (cytosol)

21. xanthosine 5'-phosphate phosphohydrolase (ID_192), EC 3.1.3.5
   H2O + XMP -> phosphate + xanthosine  (cytosol)

22. xanthosine:phosphate ribosyltransferase (ID_619), EC 2.4.2.1
   phosphate + xanthosine -> alpha-D-ribose-1-phosphate + xanthine  (cytosol)

23. xanthine amidohydrolase (ID_372), EC 3.5.2.-
   H2O + xanthine -> 4-ureido-5-imidazole carboxylate  (cytosol)

24. 4-ureido-5-imidazole carboxylate amidohydrolase (ID_586), EC 3.5.3.-
   H2O + 4-ureido-5-imidazole carboxylate <-> CO2 + ammonia + 4-amino-5-imidazole carboxylate  (cytosol)

25. 4-ureido-5-imidazole carboxylate decarboxylase (ID_451), EC 4.1.1.-
   4-amino-5-imidazole carboxylate -> CO2 + 4-aminoimidazole  (cytosol)

26. 4-aminoimidazole aminohydrolase (ID_489), EC 3.5.4.8
   H2O + 4-aminoimidazole -> ammonia + 4-imidazolone  (cytosol)

27. 4-imidazolonase (ID_437), EC 3.5.2.-
   H2O + 4-imidazolone <-> N-formimino-glycine  (cytosol)

28. 5-formiminotetrahydrofolate:glycine N-formiminotransferase (ID_589), EC 2.1.2.4
   tetrahydrofolate + N-formimino-glycine -> glycine + 5-formiminotetrahydrofolate  (cytosol)

29. glycine reductase (ID_603), EC 1.21.4.2
   phosphate + glycine + reduced thioredoxin -> H2O + ammonia + oxidized thioredoxin + acetylphosphate  (cytosol)

30. phosphoribosylamine-glycine ligase (ID_387), EC 6.3.4.13
   ATP + glycine + 5-phospho-beta-D-ribosyl-amine -> phosphate + ADP + 5-phospho-ribosyl-glycineamide  (cytosol)

31. glycinamide ribonucleotide transformylase (ID_148), EC 2.1.2.2
   ATP + formate + 5-phospho-ribosyl-glycineamide -> phosphate + ADP + 5'-phosphoribosyl-N-formylglycineamide  (cytosol)

32. phosphoribosylformylglycinamidine synthase (ID_274), EC 6.3.5.3
   H2O + ATP + L-glutamine + 5'-phosphoribosyl-N-formylglycineamide -> L-glutamate + phosphate + ADP + 5-phosphoribosyl-N-formylglycineamidine  (cytosol)

33. phosphoribosylformylglycinamidine cyclo-ligase (ID_642), EC 6.3.3.1
   ATP + 5-phosphoribosyl-N-formylglycineamidine -> phosphate + ADP + 5-amino-1-(5-phospho-D-ribosyl)imidazole  (cytosol)

34. phosphoribosylaminoimidazole carboxylase (ID_118), EC 4.1.1.21
   CO2 + 5-amino-1-(5-phospho-D-ribosyl)imidazole <-> 5-amino-1-(5-phospho-D-ribosyl)imidazole-4-carboxylate  (cytosol)

35. phosphoribosylaminoimidazolesuccinocarboxamide synthase (ID_503), EC 6.3.2.6
   ATP + L-aspartate + 5-amino-1-(5-phospho-D-ribosyl)imidazole-4-carboxylate -> phosphate + ADP + 5'-phosphoribosyl-4-(N-succinocarboxamide)-5-aminoimidazole  (cytosol)

36. 1-(5'-Phosphoribosyl)-5-amino-4-(N-succinocarboxamide)-imidazole AMP-lyase (ID_730), EC 4.3.2.2
   5'-phosphoribosyl-4-(N-succinocarboxamide)-5-aminoimidazole -> aminoimidazole carboxamide ribonucleotide + fumarate  (cytosol)

37. phosphoribosylaminoimidazolecarboxamide formyltransferase (ID_682), EC 2.1.2.3
   10-formyl-tetrahydrofolate + aminoimidazole carboxamide ribonucleotide -> tetrahydrofolate + phosphoribosyl-formamido-carboxamide  (cytosol)

38. IMP cyclohydrolase (ID_666), EC 3.5.4.10
   phosphoribosyl-formamido-carboxamide -> H2O + IMP  (cytosol)

39. adenylosuccinate synthase (ID_595), EC 6.3.4.4
   GTP + L-aspartate + IMP -> phosphate + GDP + adenylo-succinate  (cytosol)

40. adenylosuccinate lyase (fumarate-forming) (ID_168), EC 4.3.2.2
   adenylo-succinate -> AMP + fumarate  (cytosol)

41. IMP dehydrogenase (ID_425), EC 1.1.1.205
   H2O + NAD+ + IMP -> NADH + H+ + XMP  (cytosol)

42. GMP synthase (glutamine-hydrolysing) (ID_157), EC 6.3.5.2
   H2O + ATP + L-glutamine + XMP -> L-glutamate + diphosphate + GMP + AMP  (cytosol)

43. ATP:GMP phosphotransferase (ID_81), EC 2.7.4.8
   ATP + GMP -> ADP + GDP  (cytosol)

44. xanthosine 5'-phosphate:ammonia ligase (ID_195), EC 6.3.4.1
   ATP + ammonia + XMP -> diphosphate + GMP + AMP  (cytosol)

45. 10-Formyltetrahydrofolate:5'-phosphoribosylglycinamide formyltransferase (ID_412), EC 2.1.2.2
   10-formyl-tetrahydrofolate + 5-phospho-ribosyl-glycineamide -> tetrahydrofolate + 5'-phosphoribosyl-N-formylglycineamide  (cytosol)

46. hypoxanthine:NAD+ oxidoreductase (ID_350), EC 1.17.1.4
   H2O + NAD+ + hypoxanthine -> NADH + H+ + xanthine  (cytosol)

47. IMP:diphosphate phosphoribosyltransferase (ID_745), EC 2.4.2.8
   5-phospho-alpha-D-ribose 1-diphosphate + hypoxanthine -> diphosphate + IMP  (cytosol)

48. inosine ribohydrolase (ID_406), EC 3.2.2.1
   H2O + inosine -> D-ribose + hypoxanthine  (cytosol)

49. adenosine:phosphate alpha-D-ribosyltransferase (ID_282), EC 2.4.2.1
   phosphate + adenosine -> adenine + alpha-D-ribose-1-phosphate  (cytosol)

50. AMP:diphosphate phosphoribosyltransferase (ID_63), EC 2.4.2.7
   adenine + 5-phospho-alpha-D-ribose 1-diphosphate -> diphosphate + AMP  (cytosol)

51. adenosine ribohydrolase (ID_655), EC 3.2.2.1
   H2O + adenosine -> D-ribose + adenine  (cytosol)

52. ADP-ribose ribophosphohydrolase (ID_421), EC 3.6.1.13
   AMP + D-ribose-5-phosphate <-> H2O + ADP-ribose  (cytosol)

53. adenylate kinase (ID_111), EC 2.7.4.3
   ATP + AMP -> 2 ADP  (cytosol)

54. amidophosphoribosyltransferase (ID_305), EC 2.4.2.14
   H2O + 5-phospho-alpha-D-ribose 1-diphosphate + L-glutamine -> L-glutamate + diphosphate + 5-phospho-beta-D-ribosyl-amine  (cytosol)

55. GDP diphosphokinase (ID_237), EC 2.7.6.5
   ATP + GDP -> AMP + ppGpp  (cytosol)

56. guanosine-3',5'-bis(diphosphate) 3'-diphosphohydrolase (ID_733), EC 3.1.7.2
   H2O + ppGpp -> diphosphate + GDP  (cytosol)

57. Ap3A synthetase (ID_681), EC 2.7.7.14
   ATP + ADP -> diphosphate + P1,P3-Bis(5'-adenosyl) triphosphate  (cytosol)

58. P1,P3-bis(5'-adenosyl)-triphosphate adenylohydrolase (ID_201), EC 3.6.1.29
   H2O + P1,P3-Bis(5'-adenosyl) triphosphate -> ADP + AMP  (cytosol)

59. ribonucleotide-triphosphate reductase (GTP) (ID_170)
   GTP + FMNH2 -> H2O + dGTP + FMN  (cytosol)

60. ATP:GDP phosphotransferase (ID_381), EC 2.7.4.6
   ATP + GDP -> ADP + GTP  (cytosol)

61. ATP phosphohydrolase (NGAM) (ID_679)
   H2O + ATP -> phosphate + ADP  (cytosol)

62. ribonucleoside-diphosphate reductase (GDP) (ID_703), EC 1.17.4.1
   GDP + reduced thioredoxin -> H2O + dGDP + oxidized thioredoxin  (cytosol)

63. carbamate kinase (ID_512), EC 2.7.2.2
   ADP + carbamoyl-phosphate -> ATP + CO2 + ammonia  (cytosol)

64. thioredoxin oxydation (ID_612)
   reduced thioredoxin -> 2 H+ + oxidized thioredoxin  (cytosol)

65. ATP:GTP 3'-diphosphotransferase (ID_673), EC 2.7.6.5
   ATP + GTP -> AMP + pppGpp  (cytosol)

66. guanosine 3'-diphosphate 5'-triphosphate 5'-phosphohydrolase (ID_343), EC 3.6.1.40
   H2O + pppGpp -> phosphate + ppGpp  (cytosol)

67. guanosine 3'-diphosphate 5'-triphosphate 3'-diphosphatase (ID_202), EC 3.1.7.2
   H2O + pppGpp -> diphosphate + GTP  (cytosol)

68. deoxyadenosine kinase (ID_77), EC 2.7.1.76
   ATP + deoxyadenosine -> ADP + dAMP  (cytosol)

69. deoxyadenylate kinase (ID_537), EC 2.7.4.3
   ATP + dAMP -> ADP + dADP  (cytosol)

70. 2'-Deoxyadenosine 5'-monophosphate phosphohydrolase (ID_30), EC 3.1.3.5
   H2O + dAMP -> phosphate + deoxyadenosine  (cytosol)

71. deoxyadenosine:phosphate alpha-D-ribosyltransferase (ID_100), EC 2.4.2.1
   phosphate + deoxyadenosine -> adenine + deoxyribose-1-phosphate  (cytosol)

72. deoxyadenosine deaminase (ID_475), EC 3.5.4.4
   H2O + deoxyadenosine -> ammonia + deoxyinosine  (cytosol)

73. ATP:dGMP phosphotransferase (ID_683), EC 2.7.4.8
   ATP + dGMP -> ADP + dGDP  (cytosol)

74. ATP:deoxyguanosine 5'-phosphotransferase (ID_762), EC 2.7.1.113
   ATP + deoxyguanosine -> ADP + dGMP  (cytosol)

75. 2'-Deoxyguanosine 5'-monophosphate phosphohydrolase (ID_739), EC 3.1.3.5
   H2O + dGMP -> phosphate + deoxyguanosine  (cytosol)